Target: PDGFB
Organism: Homo sapiens
Identifier: P01127
Protein name: Platelet-derived growth factor subunit B

Regulation collected from pathway and interaction resources:
- PDGFRB (Platelet-derived growth factor receptor beta) acts on PDGFB [CellCall, DIP, HINT, HPMR, HPRD, IntAct, Lit-BM-17, PhosphoPoint, SPIKE; PMID 11297552, 20534510, 10806482, 17981115, 20577048, 7679113, 2850496, 11903042, 16189514]
- PDGFRA (Platelet-derived growth factor receptor alpha) acts on PDGFB [CellCall, Cui2007, HINT, HPRD, IntAct, Lit-BM-17, PhosphoPoint, SPIKE, Wang; PMID 10806482, 11297552, 15767546, 2544881, 7679113, 9677323, 16189514]
- SPARC (SPARC) inhibits PDGFB [CellChatDB-cofactors, HINT, InnateDB; PMID 1311092, 9692901]
- EGR1 (Early growth response protein 1) activates PDGFB [SPIKE; PMID 12384981]
- Signalling regulators without a cited paper, each inhibits PDGFB: ABL1, H1-5, PTPN1, PTPN11, RAC1, SOX5 [Wang]
- Signalling regulators without a cited paper, each activates PDGFB: BLK, EPAS1, FGR, FYN, HCK, HIF1A, LCK, LYN, PHGDH, PTPN2, SRC, VEGFA, YBX1, YES1 [Wang]
- EGR1 (Early growth response protein 1) induces transcription of PDGFB [ExTRI, PAZAR, RegNetwork, TFactS, TRED, TRRUST, DoRothEA confidence A; PMID 11222751, 16092976, 21368226, 8596917, 9488709]
- SP1 (Transcription factor Sp1) induces transcription of PDGFB [ExTRI, NTNU.Curated, RegNetwork, TRED, TRRUST, DoRothEA confidence A; PMID 11222751, 11967988, 15175554, 22415074, 8662647]
- FOXO1 (Forkhead box protein O1) induces transcription of PDGFB [TFactS, TRRUST; PMID 16100571, 19244250]
- JUN (Transcription factor Jun) induces transcription of PDGFB [ExTRI, KEGG-MEDICUS; PMID 10506481, 9488709]
- KLF5 (Krueppel-like factor 5) induces transcription of PDGFB [ExTRI, GEREDB, NTNU.Curated; PMID 14711826, 16102021]
- SMAD3 (SMAD family member 3) induces transcription of PDGFB [ExTRI, NTNU.Curated; PMID 10828062, 16308570]
- E2F1 (Transcription factor E2F1) induces transcription of PDGFB [ExTRI, NTNU.Curated; PMID 24014887]
- ELK1 (ETS domain-containing protein Elk-1) induces transcription of PDGFB [RegNetwork, TRED, TRRUST, DoRothEA confidence A; PMID 9690620]
- EPAS1 (Endothelial PAS domain-containing protein 1) induces transcription of PDGFB [DoRothEA-A, KEGG, PAZAR, ReMap, DoRothEA confidence A; PMID 20061373]
- FOXO3 (Forkhead box protein O3) induces transcription of PDGFB [TFactS; PMID 16100571]
- HIF1A (Hypoxia-inducible factor 1-alpha) induces transcription of PDGFB [ExTRI, GEREDB, KEGG-MEDICUS; PMID 16136272]
- NFKB1 complex induces transcription of PDGFB [ExTRI, TFactS; PMID 15175554]
- NFKB1 (Nuclear factor NF-kappa-B p105 subunit) induces transcription of PDGFB [KEGG, RegNetwork, TFactS, TRED, DoRothEA confidence A; PMID 15175554]
- NFKB1+NFKB2 complex induces transcription of PDGFB [ExTRI, TFactS; PMID 15175554]
- NFKB1+REL complex induces transcription of PDGFB [ExTRI, TFactS; PMID 15175554]
- NFKB1+RELA complex induces transcription of PDGFB [ExTRI, TFactS; PMID 15175554]
- NFKB1+RELB complex induces transcription of PDGFB [ExTRI, TFactS; PMID 15175554]
- NFKB2 complex induces transcription of PDGFB [ExTRI, TFactS; PMID 15175554]
- NFKB2+REL complex induces transcription of PDGFB [ExTRI, TFactS; PMID 15175554]
- NFKB2+RELA complex induces transcription of PDGFB [ExTRI, TFactS; PMID 15175554]
- NFKB2+RELB complex induces transcription of PDGFB [ExTRI, TFactS; PMID 15175554]
- REL complex induces transcription of PDGFB [ExTRI, TFactS; PMID 15175554]
- RELA complex induces transcription of PDGFB [ExTRI, TFactS; PMID 15175554]
- RELA+RELB complex induces transcription of PDGFB [ExTRI, TFactS; PMID 15175554]
- RELB complex induces transcription of PDGFB [ExTRI, TFactS; PMID 15175554]
- REL+RELA complex induces transcription of PDGFB [ExTRI, TFactS; PMID 15175554]
- REL+RELB complex induces transcription of PDGFB [ExTRI, TFactS; PMID 15175554]
- SMAD2 (SMAD family member 2) induces transcription of PDGFB [ExTRI, NTNU.Curated; PMID 10828062]
- SMAD4 (SMAD family member 4) induces transcription of PDGFB [ExTRI, NTNU.Curated; PMID 10828062]
- VHL (von Hippel-Lindau disease tumor suppressor) induces transcription of PDGFB [NTNU.Curated; PMID 11967988]
- Transcription factors without a cited paper, each induces transcription of PDGFB: ARNT [KEGG-MEDICUS]; FOS [KEGG, KEGG-MEDICUS, PAZAR, DoRothEA confidence A]
- hsa-miR-29b targets the mRNA of PDGFB [miRTarBase; PMID 23354167]
- hsa-miR-432 targets the mRNA of PDGFB [miRTarBase; PMID 33846539]
- Small molecules without a cited paper, each acts on PDGFB: 5291, 5329102, 6450551 [CancerDrugsDB]
- Binding partners, no direction known: A2M [HPRD, InnateDB; PMID 10681572, 9780213]; COL1A1 [HPRD, Lit-BM-17, SPIKE; PMID 10446987, 8900172, 16189514]; HLF [KEGG]; HNRNPC [HPRD, SPIKE; PMID 10409733, 16189514]; HSPG2 [HPRD, SPIKE; PMID 9692901, 16713569]; PDAP1 [HPRD, SPIKE; PMID 8780057, 16189514]; PDGFB [DIP, HINT, HPRD, IntAct, Lit-BM-17; PMID 1396586, 23139410, 20534510, 25707433, 33514724, 7679113]

Intercellular roles and location: extracellular, intracellular, ligand, ligand regulator, receptor, secreted
SIGNOR pathways: Rhabdomyosarcoma
SignaLink pathways: Receptor tyrosine kinase